Organism: Escherichia coli K-12 MG1655
EC: 7.5.2.12
Location: Cell inner membrane; Peripheral membrane protein
General function: Involved in nucleotide binding
Specific function: Part of the ABC transporter complex AraFGH involved in arabinose import. Responsible for energy coupling to the transport system (Probable)

Reactions
ADP + Phosphate + 4 Hydrogen ion + Heme + Nickel(2+) + Iron chelate + Taurine + Molybdate + Magnesium + Fe3+ + Potassium + Polyamine + vitamin B12 + Sulfate + glycerol-3-phosphate + Phosphonate + D-Maltose <=> Adenosine triphosphate + 3 Hydrogen ion + Water (R00086; PMID 21988831)

Metabolites
Adenosine triphosphate; ADP; Hydrogen ion; Inorganic phosphate; L-Arabinose; Phosphate; Water

Gene Ontology
Function: adenyl nucleotide binding; adenyl ribonucleotide binding; arabinose transmembrane transporter activity; ATP binding; ATPase activity; binding; carbohydrate transmembrane transporter activity; catalytic activity; hydrolase activity; hydrolase activity, acting on acid anhydrides; hydrolase activity, acting on acid anhydrides, in phosphorus-containing anhydrides; L-arabinose transmembrane transporter activity; L-arabinose-importing ATPase activity; monosaccharide transmembrane transporter activity; nucleoside binding; nucleoside-triphosphatase activity; nucleotide binding; pentose transmembrane transporter activity; purine nucleoside binding; pyrophosphatase activity; substrate-specific transmembrane transporter activity; sugar transmembrane transporter activity; transmembrane transporter activity; transporter activity
Process: arabinose transport; carbohydrate transport; establishment of localization; L-arabinose transport; monosaccharide transport; pentose transport; transport

References
PMID 9278503, PMID 16738553, PMID 2656640, PMID 9097040, PMID 7028715, PMID 2445996

Protein: Arabinose import ATP-binding protein AraG (araG, b1900, UniProt P0AAF3)